# Nsmf (NMDA receptor synaptonuclear signaling and neuronal migration factor)

Organism: Rattus norvegicus
Source: PhosphoSitePlus regulatory sites

Modified sites with a known effect (1):
- S180 phosphorylation: AKLVPGPsPRAFGLE | function: activity, induced; molecular association, regulation; intracellular localization; phosphorylation | process: apoptosis, inhibited; transcription, induced | protein binding: LMO4 (disrupted) | PMID 23452857; 27559307; 36594364

Protein type: Adaptor/scaffold
UniProt: Q9EPI6
